superpathway of polymethylated quercetin/quercetagetin glucoside biosynthesis (Chrysosplenium) (part 1 of 2)

Organisms with evidence: Chrysosplenium americanum
Source: PlantCyc 17.0

Identifier: PWY-7149
Pathway class: Flavonol Biosynthesis
Sub-pathways: polymethylated quercetin glucoside biosynthesis I-quercetin series (Chrysosplenium); polymethylated quercetin glucoside biosynthesis II-quercetagetin series (Chrysosplenium)
Linked pathways: 3-O-methylquercetin -> methylquercetin biosynthesis
Expected taxonomic range: Gunneridae
References: PMID 3994393, 3415239, 16663104, 6236078, 9002616, 9747535, 11068865, 15596008, 3994394

Summary:
The depicted super-pathway combines the sub-pathways polymethylated quercetin glucoside biosynthesis I - quercetin series (Chrysosplenium) and polymethylated quercetin glucoside biosynthesis II - quercetagetin series (Chrysosplenium) which describe the biosynthetic route of polymethylated quercetin and quercetagetin glucosides which represent the final products accumulating in Chrysosplenium americanum. The formation of the polymethylated flavonol glucosides are carried out in a coordinated and highly ordained sequence of methylation, hydroxylation and glucosylation. Catalytic data obtained from in vitro experiments characterizing the involved enzymes of the pathway established a methylation sequence of quercetin - 3-O-methylquercetin - 3,7-dimethylquercetin - 3,7,4'-trimethylquercetin [PMID 3994393] [PMID 3415239]. The final products of the polymethylated quercetin glucoside biosynthesis are catalyzed by a sequence of a position-specific 2'-O-glucosyltransferase [PMID 16663104] [PMID 6236078] followed by a 3'-O-specific methyltransferase [PMID 9002616] [PMID 9747535]. 3,7-Dimethylquercetin is the main metabolite from which the quercetagetin derived glucoside series branches off. The first committed step of this pathway is the 6-hydroxylation of partial methylated quercetins such as 3,7-dimethylquercetin and 3,7,4'-trimethylquercetin [PMID 11068865] [PMID 15596008]. A series of 3'-, ( [PMID 3994393]) 6, ( [PMID 3994393]) and 4'-O-specific methyltransferases ([PMID 3994393] [PMID 3994394]) lead to 3,6,7,4'-tetramethylquercetagetin and 2'-hydroxy 3,6,7,4'-tetramethylquercetagetin which in turn is the starting metabolite to produce 2'-hydroxy 3,6,7,4'-tetramethylquercetagetin 3'-O-β-D-glucoside and 3,6,7,2',4'-pentamethylquercetagetin 3'-O-β-D-glucoside in either a catalytic sequence of 3'-O-glucosyltransferase [PMID 16663104] [PMID 6236078] followed by a 2'-O-specific methyltransferase or a metabolic sequence that proceeds vice versa. All of the enzymes characterized in the pathway are highly substrate- and position-specific catalyzing only the corresponding A-, and B-ring positions of their mono-, di-, tri-, tetra-, or pentamethylated precursor flavonols. The final six polymethylated glucosides of the pathway could be localized in the cell walls of leaf epidermal and mesophyll cells utilizing immunofluorescence, immunogold labeling and electron microscope observations. The highly coordinated and stepwise sequence of methylation, hydroxylation and glucosylation of the pathway as well as the location of final products prompted the proposal of a multienzyme system. This multienzyme complex is localized at the ER where the pathway is executed and from which vesicles transport and eventually excrete the final products into or near the cell wall. Note regarding the numbering of the B-ring The usual consecutive numeration of the C-atoms of the B-ring is clockwise, starting on the C-atom connected to the side-chain. The 3'- and 5'-position are similar as they are both in meta-position to the side-chain. However, when the 2'-position is substituted the 3'-position is often designated as 5'-position in the literature. In order to maintain consistency and to avoid confusion all compounds and enzymes of the pathway are depicted and named according to the consecutive, clockwise numeration of the B-ring whether or not the 2'-position is substituted, i.e. 3' is not replaced by 5' in neither structure nor naming.

Reaction steps (part 1 of 2):
[polymethylated quercetin glucoside biosynthesis I-quercetin series (Chrysosplenium)]
1. S-adenosyl-L-methionine + 3-O-methylquercetin => S-adenosyl-L-homocysteine + 3,7-dimethylquercetin (EC 2.1.1.82; 2.1.1.82-RXN)
   enzyme: 3-methylquercetin 7-O-methyltransferase [Solanum habrochaites], encoded by MOMT2; evidence: PMID 21343428. Note: Utilizing a bioinformatics approach by screening a trichome EST library from secreting and storage glands of Solanum habrochaites a flavonol 7/4'-methyltransferase (MOMT2) was identified and biochemically characterized. The cDNA encoding the flavonol 7/4'-methyltransferase was expressed in Escherichia coli, purified to near homogeneity and its catalytic data obtained in assays with a collection of non-methylated and partially methylated flavonols. MOMT2 was able to methylate the 7-position of myricetin to form 7-O-methylmyricetin The utilization of 3-O-methylmyricetin to yield the important intermediate 3,7-dimethylmyricetin could not be tested as the compound was not available. However MOMT2 accepted 3-O-methylquercetin generating 3,7-dimethylquercetin which indicates the catalytic capability to also catalyze the formation of 3,7-dimethylmyricetin. With less efficiency MOMT2 catalyzed the formation of 3',4'-dimethylmyricetin, 7,3',4',5'-tetramethylmyricetin and 7,3',5'-trimethylmyricetin when the corresponding precursors laricitrin, 3',4',5'-trimethylmyricetin and syringetin were used in the assays. In the quercetin series of potential substrates MOMT2 also catalyzed the 7-position of quercetin yielding rhamnetin. With comparable high efficiency the formation of 7,4'-dimethylquercetin from rhamnetin was carried out. With lower catalytic efficiency isorhamnetin was methylated at the 4'-position to yield 3',4'-dimethylquercetin. When kaempferol was used as substrate the 4'-position on the C-ring was methylated forming kaempferide which was then further methylated at the 7-position (A-ring) to form 7,4'-dimethylkaempferol. The overall lower in vitro turnover rates of MOMT2 compared to MOMT1 was discussed as an indication for a possible rate limiting function of OMT2 in the pathway. According to this methylation pattern MOMT2 was classified as 7/4'-methyltransferase. The flavonol 7/4'-methyltransferase was active without Mg2+ or Mn2+. MOMT2 was only found in trichomes of Solanum habrochaites and was 2 to 4 fold higher expressed in secreting glands (type 1/4 glands) than in storage glands (type 6 glands).
   enzyme: 3-methylquercetin 7-O-methyltransferase [Chrysosplenium americanum], gene not recorded; inhibited by N-ethylmaleimide, Cu2+, S-adenosyl-L-homocysteine (noncompetitive), Co2+, p-chloromercuribenzoate, Ca2+, 3,7-dimethylquercetin (noncompetitive), Zn2+; evidence: PMID 3994393, 3415239. Note: The partially purified O-methyltransferase from Chrysosplenium americanum was found to catalyze the O-methylation of 3-O-methylquercetin at the 7-position (A-ring). The enzyme exhibited strict position specificity for position 7 of 3-O-methylquercetin and did not accept non-methylated flavonols or other mono-, di-, or trimethylated flavonols. This strongly indicates that the 3-O-methylquercetin 7-O-methyltransferase catalyzes the second step in the sequential (poly)methylation of quercetin in Chrysosplenium americanum. The kinetic data obtained with a 700fold purified enzyme fits an ordered bi bi reaction mechanism with S-adenosyl-L-methionine and S-adenosyl-L-homocysteine as the leading reaction partners. In contrast to the 6-O-, and 4'-O-methyltransferase the 7-O-methyltransferase is not inhibited by its own substrate.
2. S-adenosyl-L-methionine + 3,7-dimethylquercetin => H+ + 3,7,4'-trimethylquercetin + S-adenosyl-L-homocysteine (EC 2.1.1.83; 2.1.1.83-RXN)
   enzyme: 3,7-dimethylquercetin 4'-O-methyltransferase [Chrysosplenium americanum], gene not recorded; inhibited by 3,7,4'-trimethylquercetin (noncompetitive), N-ethylmaleimide, p-chloromercuribenzoate, S-adenosyl-L-homocysteine (uncompetitive); evidence: PMID 3994393, 3994394. Note: Chrysosplenium americanum plants were used to identify, isolate and partially purify a 4'-O-methyltransferase involved in the sequential polymethylation of quercetin. The 4'-O-methyltransferase was able to methylate the 4'-position (B-ring) of both 3,7-dimethylated quercetin and its 6-hydroxy analog quercetagetin yielding 3,7,4'-trimethylquercetin and 3,7,4'-trimethylquercetagetin. The 4'-O-methylation is considered a follow up step in the methylation sequence after the 7-position of 3-O-methylquercetin (quercetin series) and the introduction of hydrogen to the 6-position forming 3,7-dimethylquercetagetin (quercetagetin series) has been accomplished. The reaction mechanism was derived from kinetic data and proposed to be a sequential ordered reaction mechanism with S-adenosyl-L-methionine and S-adenosyl-L-homocysteine as leading reaction partners.
3. 3,7,4'-trimethylquercetin + dioxygen + NADPH + H+ => 2'-hydroxy 3,7,4'-trimethylquercetin + NADP+ + H2O (EC 1.14.13; RXN-13840)
   no enzyme is linked to this step in the database
4. S-adenosyl-L-methionine + 2'-hydroxy 3,7,4'-trimethylquercetin => 2'-hydroxy 3,7,3',4'-tetramethylquercetin + S-adenosyl-L-homocysteine + H+ (EC 2.1.1; RXN-13841)
   enzyme: 2'-hydroxy-3,7,4'-trimethylquercetin 3'-O-methyltransferase [Chrysosplenium americanum], encoded by fomt1; inhibited by Ni2+, p-chloromercuribenzoate; evidence: PMID 9002616, 9747535, 15499381. Note: The cDNA encoding a methylquercetin/quercetagetin 3'/5'-O-methyltransferase has been obtained from a cDNA library of Chrysosplenium americanum shoot tips. The cDNA was expressed in Escherichia coli, the resulting protein partially purified and characterized with regard to molecular function and catalytic properties. It could be demonstrated that the methylquercetin/quercetagetin 3'/5'-O-methyltransferase (fomt1) catalyzed the methylation of the 3'-position (B-ring) of partially methylated flavonols with strict position-specificity. Out of the available polymethylated quercetin derivatives the methylquercetin/quercetagetin 3'/5'-O-methyltransferase 3'-O-methylated 3,7,4'-trimethylquercetin and 2'-hydroxy 3,7,4'-trimethylquercetin forming 3,7,3',4'-tetramethylquercetin and 2'-hydroxy 3,7,3',4'-tetramethylquercetin, respectively. In addition, the polymethylated quercetagetin substrates 3,6,7,4'-tetramethylquercetagetin and 2'-hydroxy 3,6,7,4'-tetramethylquercetagetin were suitable substrates for fomt1 to yield the 3'-O-methylated products 3,6,7,3',4'-pentamethylquercetagetin and 2'-hydroxy 3,6,7,3',4'-pentamethylquercetagetin. Although the latter two compounds are considered 'artificial' it was considered possible that an alternate 3'-methylation step exists in the plant that precedes the 2'-glucosylation which is thought to produce the native substrate for the 3'-O-methylation. However, the recombinant enzyme does not accept 2'-hydroxy 3,6,7,4'-tetramethylquercetagetin 3'-O-β-D-glucoside which may indicate flexibility of the pathway beyond its currently known scope and point to the existence of alternate routes within the polymethylation grid. The molecular weight determined by gel filtration indicated the existence of an dimer (78 kDa). However, there are no current data available to confirm the existence of a dimeric OMT which is in contrast to the other monomeric OMT's found in Chrysosplenium. Further experiments have shown that the methylquercetin/quercetagetin 3'/5'-O-methyltransferase was an active monomeric enzyme with a molecular weight of 43 kDa. The importance of Ser 286 with regard to enzyme activity and cosubstrate-binding has been highlighted by replacing Ser 286 with various other amino acid residues which resulted in complete loss of activity towards flavonol substrates. It has been proposed that Ser 286 plays a role in maintaining the functionality of S-adenosyl-L-methionine binding site and active site of the enzyme.
5. UDP-α-D-glucose + 2'-hydroxy 3,7,3',4'-tetramethylquercetin => 3,7,3',4'-tetramethylquercetin 2'-O-β-D-glucoside + UDP + H+ (EC 2.4.1; RXN-13876)
   enzyme: 2'-hydroxy 3,7,3',4'-tetramethylquercetin 2'-O-glucosyltransferase [Chrysosplenium americanum], gene not recorded (protein flavonol 2'-O-glucosyltransferase); inhibited by Cu2+, Zn2+, mercuriphenyl acetate, Fe2+, p-chloromercuribenzoate, 3,7,3',4'-tetramethylquercetin 2'-O-β-D-glucoside (noncompetitive), N-ethylmaleimide; evidence: PMID 16663104, 6236078. Note: A flavonol glucosyltransferase identified from Chrysosplenium americanum was partially purified and its molecular function determined. The flavonol glucosyltransferase was highly substrate and position specific and glucosylated exclusively the 2'-position (B-ring) of 2'-hydroxy 3,7,4'-trimethylquercetin (80% relative activity) and 2'-hydroxy 3,7,3',4'-tetramethylquercetin (100%) to yield 3,7,4'-trimethylquercetin 2'-O-β-D-glucoside and 3,7,3',4'-tetramethylquercetin 2'-O-β-D-glucoside, respectively. The flavonol 2'-O-glucosyltransferase was first not separable from the co-eluting flavonol 3'-O-glucosyltransferase. However, both activities could later be resolved by utilizing a combination of UDP-glucuronic acid agarose and dye ligand affinity chromatography on a FPLC-system. The kinetic parameter of the glucosyltransgerase reaction was determined to follow an ordered bi-bi mechanism with UDP-α-D-glucose being the first substrate to bind and UDP the last product released from the enzyme-substrate complex. Although the formed glucosides feedbacks to the reaction in a noncompetitive manner their Ki is so high (mM range) compared to the low Km (uM range) that the reaction is not inhibited which coincides with the accumulation of the respective glucosides in Chrysosplenium tissues. The localization of the flavonol 2'-O-glucosyltransferase could be pinpointed to the periplasmatic region of the cell utilizing the immunogold labeling technique. It was also suggested that both the flavonol 2'- and 3'-O-glucosyltransferases are loosely associated with membrane structures which transport and eventually sequester the final glucosidic products into or near the cell wall
6. UDP-α-D-glucose + 2'-hydroxy 3,7,4'-trimethylquercetin => 3,7,4'-trimethylquercetin 2'-O-β-D-glucoside + UDP + H+ (EC 2.4.1; RXN-13845)
   enzyme: 2'-hydroxy 3,7,4'-trimethylquercetin 2'-O-glucosyltransferase [Chrysosplenium americanum], gene not recorded (protein flavonol 2'-O-glucosyltransferase); inhibited by Cu2+, N-ethylmaleimide, p-chloromercuribenzoate, mercuriphenyl acetate, 3,7,4'-trimethylquercetin 2'-O-β-D-glucoside (noncompetitive), Fe2+, Zn2+; evidence: PMID 16663104, 6236078. Note: A flavonol glucosyltransferase identified from Chrysosplenium americanum was partially purified and its molecular function determined. The flavonol glucosyltransferase was highly substrate and position specific and glucosylated exclusively the 2'-position (B-ring) of 2'-hydroxy 3,7,4'-trimethylquercetin (80% relative activity) and 2'-hydroxy 3,7,3',4'-tetramethylquercetin (100%) to yield 3,7,4'-trimethylquercetin 2'-O-β-D-glucoside and 3,7,3',4'-tetramethylquercetin 2'-O-β-D-glucoside, respectively. The flavonol 2'-O-glucosyltransferase was first not separable from the co-eluting flavonol 3'-O-glucosyltransferase. However, both activities could later be resolved by utilizing a combination of UDP-glucuronic acid agarose and dye ligand affinity chromatography on a FPLC-system. The kinetic parameter of the glucosyltransgerase reaction was determined to follow an ordered bi-bi mechanism with UDP-α-D-glucose being the first substrate to bind and UDP the last product released from the enzyme-substrate complex. Although the formed glucosides feedbacks to the reaction in a noncompetitive manner their Ki is so high (mM range) compared to the low Km (uM range) that the reaction is not inhibited which coincides with the accumulation of the respective glucosides in Chrysosplenium tissues. The localization of the flavonol 2'-O-glucosyltransferase could be pinpointed to the periplasmatic region of the cell utilizing the immunogold labeling technique. It was also suggested that both the flavonol 2'- and 3'-O-glucosyltransferases are loosely associated with membrane structures which transport and eventually sequester the final glucosidic products into or near the cell wall
   follows step 3
7. S-adenosyl-L-methionine + 3,7,4'-trimethylquercetin 2'-O-β-D-glucoside => 3,7,3',4'-tetramethylquercetin 2'-O-β-D-glucoside + H+ + S-adenosyl-L-homocysteine (EC 2.1.1; RXN-13846)
   enzyme: 3,7,4'trimethylquercetin 2'-O-glucoside 3'-O-methyltransferase [Chrysosplenium americanum], gene not recorded (protein methyl-quercetin/quercetagetin glucoside 2'/3'-Omethyltransferase); inhibited by N-ethylmaleimide, mercuriphenyl acetate, Zn2+. Note: An position-specific O-methyltransferase catalyzing the 3'-position (B-ring) of 3,7,4'-trimethylquercetin 2'-O-β-D-glucoside and the 2'-position (B-ring) of 2'-hydroxy 3,6,7,4'-tetramethylquercetagetin 3'-O-β-D-glucoside yielding 3,7,3',4'-tetramethylquercetin 2'-O-β-D-glucoside and 3,6,7,2',4'-pentamethylquercetagetin 3'-O-β-D-glucoside, respectively has been partially purified from Chrysosplenium americanum. The methyl-quercetin/quercetagetin glucoside 2'/3'-Omethyltransferase only accepted the partially methylated quercetin/quercetagetin glucosides but not their aglycones or any other non-glucosylated flavonol methyl derivatives. The 2'/3'-OMT did not require Mg2+ for enzymatic activity. The 2' and 3'-OMT activities could not be separated but it has been indicated that two different enzymes might be involved in the 2' and 3'-position methylation of the flavonol B-ring.
8. S-adenosyl-L-methionine + 3,7,4'-trimethylquercetin => 3,7,3',4'-tetramethylquercetin + S-adenosyl-L-homocysteine + H+ (EC 2.1.1; RXN-13838)
   enzyme: 3,7,4'-trimethylquercetin 3'-O-methyltransferase [Chrysosplenium americanum], encoded by fomt1; inhibited by p-chloromercuribenzoate, Ni2+; evidence: PMID 9002616, 9747535, 15499381. Note: The cDNA encoding a methylquercetin/quercetagetin 3'/5'-O-methyltransferase has been obtained from a cDNA library of Chrysosplenium americanum shoot tips. The cDNA was expressed in Escherichia coli, the resulting protein partially purified and characterized with regard to molecular function and catalytic properties. It could be demonstrated that the methylquercetin/quercetagetin 3'/5'-O-methyltransferase (fomt1) catalyzed the methylation of the 3'-position (B-ring) of partially methylated flavonols with strict position-specificity. Out of the available polymethylated quercetin derivatives the methylquercetin/quercetagetin 3'/5'-O-methyltransferase 3'-O-methylated 3,7,4'-trimethylquercetin and 2'-hydroxy 3,7,4'-trimethylquercetin forming 3,7,3',4'-tetramethylquercetin and 2'-hydroxy 3,7,3',4'-tetramethylquercetin, respectively. In addition, the polymethylated quercetagetin substrates 3,6,7,4'-tetramethylquercetagetin and 2'-hydroxy 3,6,7,4'-tetramethylquercetagetin were suitable substrates for fomt1 to yield the 3'-O-methylated products 3,6,7,3',4'-pentamethylquercetagetin and 2'-hydroxy 3,6,7,3',4'-pentamethylquercetagetin. Although the latter two compounds are considered 'artificial' it was considered possible that an alternate 3'-methylation step exists in the plant that precedes the 2'-glucosylation which is thought to produce the native substrate for the 3'-O-methylation. However, the recombinant enzyme does not accept 2'-hydroxy 3,6,7,4'-tetramethylquercetagetin 3'-O-β-D-glucoside which may indicate flexibility of the pathway beyond its currently known scope and point to the existence of alternate routes within the polymethylation grid. The molecular weight determined by gel filtration indicated the existence of an dimer (78 kDa). However, there are no current data available to confirm the existence of a dimeric OMT which is in contrast to the other monomeric OMT's found in Chrysosplenium. Further experiments have shown that the methylquercetin/quercetagetin 3'/5'-O-methyltransferase was an active monomeric enzyme with a molecular weight of 43 kDa. The importance of Ser 286 with regard to enzyme activity and cosubstrate-binding has been highlighted by replacing Ser 286 with various other amino acid residues which resulted in complete loss of activity towards flavonol substrates. It has been proposed that Ser 286 plays a role in maintaining the functionality of S-adenosyl-L-methionine binding site and active site of the enzyme.
   follows step 2
9. 3,7,4'-trimethylquercetin + 2-oxoglutarate + dioxygen => 3,7,4'-trimethylquercetagetin + succinate + CO2 (EC 1.14.11; RXN-13844)
   enzyme: 3,7,4'-trimethylquercetin 6-hydroxylase [Chrysosplenium americanum], encoded by F6H; inhibited by EDTA, 3,7,4'-trimethylquercetagetin (noncompetitive); evidence: PMID 11068865, 15596008. Note: A flavonol 6-hydroxylase activity was identified and purified to near homogeneity from shoot tips of Chrysosplenium americanum. The purification protocol employed both cosubstrate (2-oxoglutarate)-, and immunoaffinity (dioxygenase antibody) chromatography resulting in a purified enzyme free of contaminating enzyme impurities. The monomeric enzyme was able to introduce a 6-hydroxyl group to the A-ring of |345-TRIHYDROXY-37-DIMETHOXYFLAVONE| and 3,7,4'-trimethylquercetin to yield 3,7-dimethylquercetagetin (77% relative activity) and 3,7,4'-trimethylquercetagetin (100%), respectively. Testing a range of polymethylated flavonol substrates indicates the importance of a 7-methoxy group for enzyme activity. It could be demonstrated that the 6-hydroxylation reaction was catalyzed by a 2-oxoglutarate-dependent dioxygenase which followed the reaction mechanism of an ordered TerTer sequence with 2-oxoglutarate binding first, followed by oxygen and the di- or trimethylquercetin and the reversed order at product release. The purified native flavonol 6-hydroxylase was used to obtain a cDNA (partial cds) encoding the flavonol 6-hydroxylase from a Chrysosplenium americanum shoot tip cDNA library. The obtained flavonol 6-hydroxylase (F6H) was recombinantly expressed in prokaryotes (E.coli) and eucaryotes (Komagataella pastoris) to confirm the molecular function. Both recombinant flavonol 6-hydroxylases (bacterial and yeast) confirmed the accepted substrate range of the native enzyme exhibiting high substrate and position specificity. In comparison with related enzymes F6H showed high conservation degrees in the iron and cosubstrate binding motifs but less in other regions which probably reflects differences in substrate specificity. The F6H is a single copy gene in the genome of Chrysosplenium americanum.
   follows step 2
[polymethylated quercetin glucoside biosynthesis II-quercetagetin series (Chrysosplenium)]
10. 3,7-dimethylquercetin + 2-oxoglutarate + dioxygen => 3,7-dimethylquercetagetin + succinate + CO2 (EC 1.14.11; RXN-13839)
   enzyme: 3,7-dimethylquercetin 6-hydroxylase [Chrysosplenium americanum], encoded by F6H; inhibited by EDTA; evidence: PMID 11068865, 15596008. Note: A flavonol 6-hydroxylase activity was identified and purified to near homogeneity from shoot tips of Chrysosplenium americanum. The purification protocol employed both cosubstrate (2-oxoglutarate)-, and immunoaffinity (dioxygenase antibody) chromatography resulting in a purified enzyme free of contaminating enzyme impurities. The monomeric enzyme was able to introduce a 6-hydroxyl group to the A-ring of |345-TRIHYDROXY-37-DIMETHOXYFLAVONE| and 3,7,4'-trimethylquercetin to yield 3,7-dimethylquercetagetin (77% relative activity) and 3,7,4'-trimethylquercetagetin (100%), respectively. Testing a range of polymethylated flavonol substrates indicates the importance of a 7-methoxy group for enzyme activity. It could be demonstrated that the 6-hydroxylation reaction was catalyzed by a 2-oxoglutarate-dependent dioxygenase which followed the reaction mechanism of an ordered TerTer sequence with 2-oxoglutarate binding first, followed by oxygen and the di- or trimethylquercetin and the reversed order at product release. The purified native flavonol 6-hydroxylase was used to obtain a cDNA (partial cds) encoding the flavonol 6-hydroxylase from a Chrysosplenium americanum shoot tip cDNA library. The obtained flavonol 6-hydroxylase (F6H) was recombinantly expressed in prokaryotes (E.coli) and eucaryotes (Komagataella pastoris) to confirm the molecular function. Both recombinant flavonol 6-hydroxylases (bacterial and yeast) confirmed the accepted substrate range of the native enzyme exhibiting high substrate and position specificity. In comparison with related enzymes F6H showed high conservation degrees in the iron and cosubstrate binding motifs but less in other regions which probably reflects differences in substrate specificity. The F6H is a single copy gene in the genome of Chrysosplenium americanum.
11. S-adenosyl-L-methionine + 3,7-dimethylquercetagetin => H+ + S-adenosyl-L-homocysteine + 3,6,7-trimethylquercetagetin (EC 2.1.1.84; 2.1.1.84-RXN)
   enzyme: 3,7-dimethylquercetagetin 6-O-methyltransferase [Chrysosplenium americanum], gene not recorded; inhibited by K+, EDTA, Ca2+, Mn2+, p-chloromercuribenzoate; evidence: PMID 3994393, 3994394. Note: A 6-O-methyltransferase involved in the sequential methylation of quercetin in Chrysosplenium americanum was identified, partially purified and biochemically characterized. The 6-O-methyltransferase was shown to catalyze the position-specific methylation of 3,7-dimethylquercetagetin to form 3,6,7-trimethylquercetagetin and yielding 3,6,7,3'-tetramethylquercetagetin when 3,7,3'-trimethylquercetagetin was used as substrate in the assay. Only one other hydroxyflavonol, i.e. 8-hydroxykaempferol (25% relative activity) was further accepted for methylation. Although not explicitly used as substrate in experiments 3,7,4'-trimethylquercetagetin is expected to be accepted by the 6-O-methyltransferase to form 3,6,7,4'-tetramethylquercetagetin as this is one of the main precursor metabolites on the way to the final polymethylated quercetin/quercetagetin glucosides. The 6-O-methyltransferase required Mg2+ for enzyme activity. As determined from catalytic data the 6-O-methylation follows the 4'-O-methylation in the stepwise methylation of quercetin. The 6-O-methyltransferase was inhibited by its own substrate indicating that their in vivo level was constantly lower than the Km of the enzyme hence providing a feedback loop to more upstreams located enzymes. From the kinetics of the reaction and reaction partners a sequential binding mechanism was concluded.
12. S-adenosyl-L-methionine + 3,6,7-trimethylquercetagetin => 3,6,7,4'-tetramethylquercetagetin + S-adenosyl-L-homocysteine + H+ (EC 2.1.1; RXN-13855)
   enzyme: 3,6,7-trimethylquercetagetin 4'-O-methyltransferase [Chrysosplenium americanum], gene not recorded; evidence: PMID 3994393. Note: The partially purified O-methyltransferase from Chrysosplenium americanum was found to catalyze the O-methylation of 3,7-dimethylquercetagetin at the 3'-position. The enzyme neither used quercetin as substrate nor methylated any other position of 3,7-dimethylquercetagetin. The designation of the methyltransferase as 3'-O-methyltransferase has been questioned in a later publication which tagged the methyltransferase as 4'-O-methyltransferase. However, the methylation of 3,7-dimethylquercetagetin to form 3,7,3'-trimethylquercetagetin has not been retracted and awaits further clarification. When 3,6,7-trimethylquercetagetin was used as substrate in assays with partially purified O-methyltransferases 3,6,7,4'-tetramethylquercetagetin was identified through co-chromatography with reference compounds among the enzymatic products indicating the catalytic action of an 4'-methyltransferase on this substrate. However, the identity of the enzyme catalyzing this specific reaction remains to be resolved.
